# dolasta-1(15),8-diene / delta-araneosene synthase
KEGG ortholog K27203
Symbol: DS
EC: 4.2.3.214, 4.2.3.215
